MNXR97250: Fatty acyl-CoA desaturase (n-C20:3CoA -> n-C20:4CoA)

Reaction: NADH + (8Z,11Z,14Z)-eicosatrienoyl-CoA + H(+) + O2 = (5Z,8Z,11Z,14Z)-eicosatetraenoyl-CoA + NAD(+) + 2 H2O
Mass and charge balanced.
Compounds:
- NADH (MNXM10; chebi:57945), C21H27N7O14P2, charge -2, SMILES NC(=O)C1=CN([C@@H]2O[C@H](COP(=O)([O-])OP(=O)([O-])OC[C@H]3O[C@@H](N4C=NC5=C4N=CN=C5N)[C@H](O)[C@@H]3O)[C@@H](O)[C@H]2O)C=CC1
- (8Z,11Z,14Z)-eicosatrienoyl-CoA (MNXM1104037; chebi:74264), C41H64N7O17P3S, charge -4, SMILES CCCCC/C=C\C/C=C\C/C=C\CCCCCCC(=O)SCCNC(=O)CCNC(=O)[C@H](O)C(C)(C)COP(=O)([O-])OP(=O)([O-])OC[C@H]1O[C@@H](N2C=NC3=C2N=CN=C3N)[C@H](O)[C@@H]1OP(=O)([O-])[O-]
- H(+) (MNXM1; mnx:PROTON), H, charge 1, SMILES [H+]
- O2 (MNXM735438; chebi:15379), O2, charge 0, SMILES O=O
- (5Z,8Z,11Z,14Z)-eicosatetraenoyl-CoA (MNXM1104493; chebi:57368), C41H62N7O17P3S, charge -4, SMILES CCCCC/C=C\C/C=C\C/C=C\C/C=C\CCCC(=O)SCCNC(=O)CCNC(=O)[C@H](O)C(C)(C)COP(=O)([O-])OP(=O)([O-])OC[C@H]1O[C@@H](N2C=NC3=C2N=CN=C3N)[C@H](O)[C@@H]1OP(=O)([O-])[O-]
- NAD(+) (MNXM8; chebi:57540), C21H26N7O14P2, charge -1, SMILES NC(=O)C1=CC=C[N+]([C@@H]2O[C@H](COP(=O)([O-])OP(=O)([O-])OC[C@H]3O[C@@H](N4C=NC5=C4N=CN=C5N)[C@H](O)[C@@H]3O)[C@@H](O)[C@H]2O)=C1
- H2O (WATER; mnx:WATER), H2O, charge 0, SMILES [H]O[H]

The same reaction in each source database:
- BiGG DESAT20_1 (Fatty acyl-CoA desaturase (n-C20:3CoA -> n-C20:4CoA)): 2 H2O H2O + Nicotinamide adenine dinucleotide + C20:4-CoA = H+ + Nicotinamide adenine dinucleotide - reduced + O2 O2 + Dihomo-gamma-linolenyl coenzyme A
- VMH DESAT20_1: O2 + h + Nicotinamide adenine dinucleotide - reduced + dihomo-gamma-linolenyl coenzyme A => 2 Water + Nicotinamide adenine dinucleotide + arachidonoyl-CoA(4-)
